EC 1.3.7.7: ferredoxin:protochlorophyllide reductase (ATP-dependent) (BRENDA) (part 2 of 2)

Localisation:
- chloroplast; Auxenochlorella protothecoides, Pinus thunbergii, Pinus mugo, Pinus sylvestris [Shi 2006, Nazir 2012, Breznenova” 2010]
- membrane (cytoplasmic or thylakoid membranes); Leptolyngbya boryana [Fujita 1996]
- plastid; Leptolyngbya boryana, Pinus taeda [Fujita 1998, Skinner 1999]

Source tissue:
- cotyledon (cotyldedons of darkgrown seedlings); Pinus taeda [Skinner 1999]
- leaf; Pinus thunbergii, Pinus mugo, Pinus sylvestris [Nazir 2012, Breznenova” 2010]
- leaf (mature needles); Pinus taeda [Skinner 1999]
- seedling; Pinus mugo, Pinus sylvestris [Breznenova” 2010]
- stem (stems of darkgrown seedlings); Pinus taeda [Skinner 1999]

Variants:
- construction of a DELTAchlL strain; Synechocystis sp. [Kopecna 2013]
- the ternary DPOR enzyme holocomplex comprising subunits ChlN, ChlB, and ChlL is trapped as an octameric (ChlN/ChlB)2(ChlL2)2 complex after incubation with the nonhydrolyzable ATP analogues adenosine 5'-(gamma-thio)triphosphate, adenosine 5'-(beta,gamma-imido)triphosphate, or MgADP in combination with AlF4-, complex structure, overview. A mutant ChlL2 protein, with a deleted Leu153 in the switch II region also allows for the formation of a stable octameric complex; Prochlorococcus marinus [Broecker 2010b]
- C112A (inactive); Rhodobacter capsulatus [Muraki 2010]
- C26A (inactive); Rhodobacter capsulatus [Muraki 2010]
- C51A (the mutation almost abolishes the activity of the enzyme (less than 5% compared to the wild type enzyme)); Rhodobacter capsulatus [Muraki 2010]
- C95A (inactive); Rhodobacter capsulatus [Muraki 2010]
- C95A (inactive protein, probably due to destabilization of the [4Fe-4S] cluster environment); Thermosynechococcus vestitus [Broecker 2010a]
- C95S (inactive protein, probably due to destabilization of the [4Fe-4S] cluster environment); Thermosynechococcus vestitus [Broecker 2010a]
- D36A (site-directed mutagenesis, mutation in BchB, mutant NB-cluster structure compered to the wild-type enzyme); Rhodobacter capsulatus [Muraki 2010]
- D36A (site-directed mutagenesis, the mutant subunit B forms a complex with subunit N, indicating that Asp36 is not necessary for complex formation, D36A retains only 13% of wild-type activity); Rhodobacter capsulatus [Reinbothe 2010]
- D36A (the mutant exhibits low activity (13% compared to the wild type enzyme)); Rhodobacter capsulatus [Muraki 2010]
- D36C (catalytically inactive); Rhodobacter capsulatus [Kondo 2011]
- D36C (site-directed mutagenesis, mutation in BchB, mutant NB-cluster structure compered to the wild-type enzyme); Rhodobacter capsulatus [Muraki 2010]
- D36C (site-directed mutagenesis, the mutant subunit B forms a complex with subunit N, indicating that Asp36 is not necessary for complex formation, catalytically inactive mutant); Rhodobacter capsulatus [Reinbothe 2010]
- D36C (the mutation almost abolishes the activity of the enzyme (less than 5% compared to the wild type enzyme)); Rhodobacter capsulatus [Muraki 2010]
- D36S (site-directed mutagenesis, mutation in BchB, mutant NB-cluster structure compered to the wild-type enzyme); Rhodobacter capsulatus [Muraki 2010]
- D36S (site-directed mutagenesis, the mutant subunit B forms a complex with subunit N, indicating that Asp36 is not necessary for complex formation, catalytically inactive mutant); Rhodobacter capsulatus [Reinbothe 2010]
- D36S (the mutation almost abolishes the activity of the enzyme (less than 5% compared to the wild type enzyme)); Rhodobacter capsulatus [Muraki 2010]

Subunits:
- DPOR consists of two components: a reductase component designated L-protein (a BchL dimer) and a catalytic component named NB-protein (a BchN-BchB heterotetramer), structure analysis and comparison to the nitrogenase complex, overview; Chloroflexus aurantiacus, Prochlorococcus marinus, Chlorobaculum tepidum, Heliobacterium mobile [Reinbothe 2010]
- DPOR consists of two components: a reductase component designated L-protein (a BchL dimer) and a catalytic component named NB-protein (a BchN-BchB heterotetramer), structure analysis and comparison to the nitrogenase complex, overview. The NB-cluster is unique because it is coordinated by three Cys residues from BchN (BchN-Cys26, BchN-Cys51, BchN-Cys112) and one Asp residue from BchB (BchB-Asp36); Rhodobacter capsulatus [Reinbothe 2010]
- DPOR consists of two components: a reductase component designated L-protein (a BchL dimer) and a catalytic component named NB-protein (a BchNBchB heterotetramer), structure analysis and comparison to the nitrogenase complex, overview; Cereibacter sphaeroides [Reinbothe 2010]
- each catalytic BchN-BchB unit contains one protochlorophyllide and one iron-sulfur NB-cluster coordinated uniquely by one aspartate and three cysteines. Unique aspartate ligation is not necessarily needed for the cluster assembly but is essential for the catalytic activity. Specific protochlorophyllide-binding accompanies the partial unwinding of an alpha-helix that belongs to the next catalytic BchN-BchB unit, unique trans-specific reduction mechanism in which the distorted C17-propionate of protochlorophyllide and an aspartate from BchB serve as proton donors for C18 and C17 of protochlorophyllide, respectively, overview; Rhodobacter capsulatus [Muraki 2010]
- model of the complete hetero-octameric DPOR and distance between cofactors, overview; Thermosynechococcus vestitus [Broecker 2010a]
- the light-independent enzyme consists of three subunit types, ChlL, ChlN and ChlB. ChlB in photosynthetic bacteria and plastids is the major subunit that catalyzes the reduction of protochlorophyllide to chlorophyllide; Pinus thunbergii [Nazir 2012]
- heterodimer (1 * 38000 + 1 * 49000 + 1 * 58000, SDS-PAGE); Auxenochlorella protothecoides [Shi 2006]
- heterooctamer ((alpha2)2(betagamma)4, DPOR is a nitrogenase-like enzyme consisting of two components, L-protein, a BchL dimer, and NB-protein, a BchN-BchB heterotetramer, which are structurally related to nitrogenase Fe protein and MoFe protein, respectively); Rhodobacter capsulatus [Muraki 2010]
- heterooctamer ((alpha2)2(betagamma)4, DPOR is composed of the subunits ChlL, ChlN, and ChlB. Homodimeric ChlL2 bearing an intersubunit [4Fe-4S] cluster is an ATP-dependent reductase transferring single electrons to the heterotetrameric (ChlN/ChlB)2 complex. The latter contains two intersubunit [4Fe-4S] clusters and two protochlorophyllide binding sites, respectively, structure analysis of the catalytic (ChlN/ChlB)2 complex, overview. Subunits ChlN and ChlB exhibit a related architecture of three subdomains each built around a central, parallel beta-sheet surrounded by alpha-helices. Two ChlL2 dimers simultaneously interact with the (ChlN/ChlB)2 tetramer, giving rise to a heterooctameric holoenzyme); Thermosynechococcus vestitus [Broecker 2010a]
- heterotetramer (2 * 48671 + 2 * 57191, subunit BchN and subunit BchB, calculated from amino acid sequence); Rhodobacter capsulatus [Nomata 2005]
- heterotetramer (2 * 51000 + 2 * 43000 , NB-protein of DPOR, SDS-PAGE); Rhodobacter capsulatus [Fujita 2000]
- heterotetramer (2 * 52000 + 2 * 60000, NB-protein complex, SDS-PAGE); Rhodobacter capsulatus [Nomata 2005]
- heterotetramer (2 * 57191 + 2 * 46038, NB-protein of DPOR, calculated from amino acid sequence); Rhodobacter capsulatus [Fujita 2000]
- homodimer (2 * 31000, L-protein of DPOR, SDS-PAGE); Rhodobacter capsulatus [Fujita 2000]
- homodimer (2 * 33413, L-protein of DPOR, calculated from amino acid sequence); Rhodobacter capsulatus [Fujita 2000]
- homodimer (2 * 36000, S-tag subunit BchL, SDS-PAGE); Rhodobacter capsulatus [Nomata 2005]
- homodimer (2 * 36046, subunit BchL calculated from amino acid sequence); Rhodobacter capsulatus [Nomata 2005]
- octamer ((L2)2(NB)2 enzyme complex with perfect symmetry. Subunits L2 and NifH2 both contain a subunit-bridging [4Fe-4S] cluster, whereas the [4Fe-4S] cluster at the N/B subunit interface of (NB)2 is located in an analogous position as the [8Fe-7S] P-cluster at the NifD/NifK subunit interface of (NifDK)2); Prochlorococcus marinus [Moser 2013]
- octamer (octameric (ChlN/ChlB)2(ChlL2)2 subunit complex, 4 * 35000, subunit ChlL, + 2 * 45000, subunit ChlN, 2 * 60000, subunit ChlB, SDS-PAGE, 4 * 32395,subunit ChlL, + 2 * 46199, subunit ChlN, 2 * 58729, subunit ChlB, sequence calculation); Prochlorococcus marinus [Broecker 2010b]
- octamer (octameric (ChlN/ChlB)2(ChlL2)2 subunit complex, with homodimeric subunit ChlL2 and heterotetrameric catalytic subunit (ChlN/ChlB)2); Prochlorococcus marinus [Moser 2011]

Molecular weight:
- 200000 Da (NB-protein complex, gel filtration); Rhodobacter capsulatus [Nomata 2005]
- 31000 Da (2 * 31000, L-protein of DPOR, SDS-PAGE); Rhodobacter capsulatus [Fujita 2000]
- 33310 Da (calculated from amino acid sequence); Cereibacter sphaeroides [Sarma 2008]
- 33380 Da (mass spectroscopy); Cereibacter sphaeroides [Sarma 2008]
- 33413 Da (2 * 33413, L-protein of DPOR, calculated from amino acid sequence); Rhodobacter capsulatus [Fujita 2000]
- 35000 Da (octameric (ChlN/ChlB)2(ChlL2)2 subunit complex, 4 * 35000, subunit ChlL, + 2 * 45000, subunit ChlN, 2 * 60000, subunit ChlB, SDS-PAGE, 4 * 32395,subunit ChlL, + 2 * 46199, subunit ChlN, 2 * 58729, subunit ChlB, sequence calculation); Prochlorococcus marinus [Broecker 2010b]
- 36000 Da (2 * 36000, S-tag subunit BchL, SDS-PAGE); Rhodobacter capsulatus [Nomata 2005]
- 360000 Da (enzyme complex, gel filtration); Prochlorococcus marinus [Broecker 2010b]
- 36046 Da (2 * 36046, subunit BchL calculated from amino acid sequence); Rhodobacter capsulatus [Nomata 2005]
- 38000 Da (1 * 38000 + 1 * 49000 + 1 * 58000, SDS-PAGE); Auxenochlorella protothecoides [Shi 2006]
- 43000 Da (2 * 51000 + 2 * 43000 , NB-protein of DPOR, SDS-PAGE); Rhodobacter capsulatus [Fujita 2000]
- 45000 Da (octameric (ChlN/ChlB)2(ChlL2)2 subunit complex, 4 * 35000, subunit ChlL, + 2 * 45000, subunit ChlN, 2 * 60000, subunit ChlB, SDS-PAGE, 4 * 32395,subunit ChlL, + 2 * 46199, subunit ChlN, 2 * 58729, subunit ChlB, sequence calculation); Prochlorococcus marinus [Broecker 2010b]
- 46038 Da (2 * 57191 + 2 * 46038, NB-protein of DPOR, calculated from amino acid sequence); Rhodobacter capsulatus [Fujita 2000]
- 46199 Da (octameric (ChlN/ChlB)2(ChlL2)2 subunit complex, 4 * 35000, subunit ChlL, + 2 * 45000, subunit ChlN, 2 * 60000, subunit ChlB, SDS-PAGE, 4 * 32395,subunit ChlL, + 2 * 46199, subunit ChlN, 2 * 58729, subunit ChlB, sequence calculation); Prochlorococcus marinus [Broecker 2010b]
- 48671 Da (2 * 48671 + 2 * 57191, subunit BchN and subunit BchB, calculated from amino acid sequence); Rhodobacter capsulatus [Nomata 2005]
- 49000 Da (1 * 38000 + 1 * 49000 + 1 * 58000, SDS-PAGE); Auxenochlorella protothecoides [Shi 2006]
- 51000 Da (2 * 51000 + 2 * 43000 , NB-protein of DPOR, SDS-PAGE); Rhodobacter capsulatus [Fujita 2000]
- 52000 Da (2 * 52000 + 2 * 60000, NB-protein complex, SDS-PAGE); Rhodobacter capsulatus [Nomata 2005]
- 56820 Da (subunit ChlB, calculated from amino acid sequence); Leptolyngbya boryana [Fujita 1996]
- 57191 Da (2 * 48671 + 2 * 57191, subunit BchN and subunit BchB, calculated from amino acid sequence); Rhodobacter capsulatus [Nomata 2005]
- 57191 Da (2 * 57191 + 2 * 46038, NB-protein of DPOR, calculated from amino acid sequence); Rhodobacter capsulatus [Fujita 2000]
- 58000 Da (1 * 38000 + 1 * 49000 + 1 * 58000, SDS-PAGE); Auxenochlorella protothecoides [Shi 2006]
- 58000 Da (His-tagged subunit ChlB fusion protein, SDS-PAGE); Leptolyngbya boryana [Fujita 1996]
- 58729 Da (octameric (ChlN/ChlB)2(ChlL2)2 subunit complex, 4 * 35000, subunit ChlL, + 2 * 45000, subunit ChlN, 2 * 60000, subunit ChlB, SDS-PAGE, 4 * 32395,subunit ChlL, + 2 * 46199, subunit ChlN, 2 * 58729, subunit ChlB, sequence calculation); Prochlorococcus marinus [Broecker 2010b]
- 60000 Da (2 * 52000 + 2 * 60000, NB-protein complex, SDS-PAGE); Rhodobacter capsulatus [Nomata 2005]
- 60000 Da (octameric (ChlN/ChlB)2(ChlL2)2 subunit complex, 4 * 35000, subunit ChlL, + 2 * 45000, subunit ChlN, 2 * 60000, subunit ChlB, SDS-PAGE, 4 * 32395,subunit ChlL, + 2 * 46199, subunit ChlN, 2 * 58729, subunit ChlB, sequence calculation); Prochlorococcus marinus [Broecker 2010b]
- 67000 Da (S-tag subunit BchL, gel filtration); Rhodobacter capsulatus [Nomata 2005]

Temperature optimum:
- 25 °C (assay at); Prochlorococcus marinus [Broecker 2010b]

Storage:
- 4°C, NB- and L-protein subunits of the crude extract when maintained anaerobically, more than 6 months, remain stable with no significant loss of activity; Rhodobacter capsulatus [Nomata 2005]
- 4°C, NB- and L-protein subunits of the purified extract when maintained anaerobically, both activities of the components are rapidly lost during purification procedures such as affinity chromatography with S-protein agarose; Rhodobacter capsulatus [Nomata 2005]

Oxidation stability:
- the NB-protein activity persists after the exposure to air for almost 2 h; Rhodobacter capsulatus [Nomata 2008]

Crystal structure:
- catalytic component NB-protein, both in thePchlide-bound and Pchlide-free states, X-ray diffraction structure determination at 2.3 A and 2.8 A resolution, respectively; Rhodobacter capsulatus [Reinbothe 2010]
- hanging drop vapor diffusion method, the protochlorophyllide-bound form of NB-protein is crystallized using 200 mM sodium/potassium phosphate buffer (pH 5.0) containing 5 mM dithiothreitol and 10% (w/v) ethylene glycol at 4°C, to which 16% (w/v) and 14% (w/v) PEG4K are added in aerobic and anaerobic conditions, respectively, as precipitants. Protochlorophyllide -free and selenomethionine-substituted recombinant NB-proteins are crystallized at 20°C using 20% (w/v) PEG3350 containing 200 mM ammonium chloride and 5mM dithiothreitol. D36C and D36A variants are crystallized at 4°C using 20% (w/v) PEG3350 containing 200 mM sodium chloride, 100 mM MOPS/NaOH (pH 7.0) and 5 mM dithiothreitol as a precipitant; Rhodobacter capsulatus [Muraki 2010]
- L-protein in the MgADP-bound form, X-ray diffraction structure determination at 1.6 A resolution; Cereibacter sphaeroides [Reinbothe 2010]
- L-protein of DPOR with Mg-ADP bound, microcapillary batch diffusion method, with 20-25% (w/v) PEG 3350 as the precipitating agent, with 200 mM magnesium formate (pH 7.7); Cereibacter sphaeroides [Sarma 2008]
- native and SeMet-labeled catalytic (ChlN/ChlB)2 complex, hanging drop vapor diffusion, 17°C, mixing of 0.003 ml of 10 mg/ml protein in 100 mM HEPES-NaOH, pH 7.5, 150 mM NaCl, and 10 mM MgCl2, with 0.003 ml of reservoir solution consisting of 9.5% PEG 6000, 85 mM HEPES-NaOH, pH 7.1, 14.3% 2-methyl pentane-2,4-diol, and 15% glycerol as cryoprotectants or 10.5% PEG 6000, 85 mM HEPES-NaOH, pH7.5, 14.3% 2-methyl pentane-2,4-diol, and 15% glycerol as cryoprotectants for selenomethionine-labeled protein, 3-5 days,X-ray diffraction structure determination and analysis at 2.4-2.81 A resolution; Thermosynechococcus vestitus [Broecker 2010a]
- purified recombinant protochlorophyllide-bound and protochlorophyllide-free forms of NB-protein of DPOR, and purified recombinant selenomethionine-substituted protochlorophyllide-free forms of mutants D36A and D36C, hanging-drop vapour diffusion method., X-ray diffraction structure determination and analysis at 2.3-2.9 A resolution; Rhodobacter capsulatus [Muraki 2010]
- substrate-bound, ADP-aluminium fluoride-stabilized transition state complex between the DPOR components L2 and (NB)2, sitting drops by vapor diffusion, mixing of 0.001 ml of protein solution containing 7.5 mg/ml protein in 100 mM HEPES/NaOH, pH 7.5, 150 mM NaCl, 10 mM MgCl2, 50 mM NaF, and 2 mM AlCl3,with 0.001 ml of reservoir solution containing 0.1 M KCl, 0.1 M Tris, pH 8.5, and 3% wt/v PEG 6000, 17°C, X-ray diffraction structure determination and analysis at 2.1 A resolution; Prochlorococcus marinus [Moser 2013]

Cloning:
- DNA and amino acid sequence determination, analysis, and comparison; Pinus sylvestris [Breznenova” 2010]
- expressed in Azotobacter vinelandii strain DJ884; Cereibacter sphaeroides [Sarma 2008]
- expressed in Escherichia coli BL21(DE3)Lys cells; Auxenochlorella protothecoides [Shi 2006]
- expressed in Escherichia coli JM105 cells; Rhodobacter capsulatus [Muraki 2010]
- expressed in Rhodobacter capsulatus mutant DB176 cells; Rhodobacter capsulatus [Nomata 2005]
- expression of N-terminally GST-tagged (ChlN/ChlB)2 complex; Thermosynechococcus vestitus [Broecker 2010a]
- gene chlB, DNA and amino acid sequence determination, analysis, and comparison; Pinus mugo [Breznenova” 2010]
- gene chlB, stable integration of the chlB gene from Pinus thunbergii into the chloroplast genome of tobacco, the ChlB subunit in transgenic Nicotana tabacum var. Petit Havana causes a early development of chlorophyll pigments in leaves of the transgenic shoots compared to the wild type shoots and altered root development. The chlB gene is involved, directly or indirectly, in the root development of tobacco, phenotype, overviews; Pinus thunbergii [Nazir 2012]
- His-tagged subunit ChlB fusion protein is expressed in Escherichia coli JM105 cells; Leptolyngbya boryana [Fujita 1996]
- protochlorophyllide-bound and protochlorophyllide-free forms of NB-protein are overexpressed in Rhodobacter capsulatus strain DB176 and Escherichia coli strain JM105; Rhodobacter capsulatus [Muraki 2010]
- subunits BchL and BchN are expressed in Rhodobacter capsulatus strains YCN1 or YCL3 as S tag fusion proteins, subunit BchB is co-purified with the BchN protein; Rhodobacter capsulatus [Fujita 2000]

Purification:
- HiTrap chelating column chromatography and Superdex 200pg gel filtration; Leptolyngbya boryana [Fujita 1996]
- protochlorophyllide-saturated NB-protein from DPOR is purified by Strep-Tactin Sepharose column chromatography; Rhodobacter capsulatus [Nomata 2008]
- purification by immobilization of GST-tagged subunit L2 on glutathione resin, complex formation with purified subunits NB, and proteolytical cleavage; Prochlorococcus marinus [Moser 2013]
- recombinant N-terminally GST-tagged (ChlN/ChlB)2 complex by glutathione affinity chromatography, and gel filtration and ultrafiltration; Thermosynechococcus vestitus [Broecker 2010a]
- recombinant protochlorophyllide-bound and protochlorophyllide-free forms of NB-protein from Rhodobacter capsulatus strain DB176 and Escherichia coli strain JM105 by affinity chromatography and gel filtration; Rhodobacter capsulatus [Muraki 2010]
- S protein-agarose column chromatography; Rhodobacter capsulatus [Fujita 2000]
- S-protein agarose column chromatography; Rhodobacter capsulatus [Nomata 2005]
- Strep-tactin column chromatography and Superdex 200 gel filtration; Rhodobacter capsulatus [Muraki 2010]
- zinc-loaded chelating Sepharose column chromatography and Q-Sepharose column chromatography; Cereibacter sphaeroides [Sarma 2008]

Names used:
- bchB; Rhodobacter capsulatus [Nomata 2016]
- bchL; Rhodobacter capsulatus [Nomata 2016]
- bchN; Rhodobacter capsulatus [Nomata 2016]
- ChlB (subunit B); Auxenochlorella protothecoides [Shi 2006]
- ChlL (subunit L); Auxenochlorella protothecoides [Shi 2006]
- ChlN (subunit N); Auxenochlorella protothecoides [Shi 2006]
- dark operative protochlorophyllide oxidoreductase; Thermosynechococcus vestitus, Prochlorococcus marinus [Broecker 2010a, Broecker 2010b, Moser 2011]
- dark protochlorophyllide reductase; Rhodobacter capsulatus [Fujita 2000]
- dark-operative DPOR; Pinus thunbergii [Nazir 2012]
- dark-operative Pchlide oxidoreductase; Rhodobacter capsulatus, Cereibacter sphaeroides, Chloroflexus aurantiacus, Prochlorococcus marinus, Chlorobaculum tepidum, Heliobacterium mobile [Nomata 2008, Kondo 2011, Muraki 2010, Reinbothe 2010]
- dark-operative protochlorophyllide oxidoreductase; Microchaete diplosiphon, Synechocystis sp., Prochlorococcus marinus, Rhodobacter capsulatus [Shui 2009, Kopecna 2013, Moser 2013, Nomata 2016]
- dark-operative protochlorophyllide reductase; Rhodobacter capsulatus, Cereibacter sphaeroides [Nomata 2005, Nomata 2008, Sarma 2008, Kondo 2011]
- DPOR; Rhodobacter capsulatus, Microchaete diplosiphon, Thermosynechococcus vestitus, Leptolyngbya boryana, Prochlorococcus marinus, Pinus mugo, Pinus sylvestris, Synechocystis sp., Cereibacter sphaeroides, Chloroflexus aurantiacus, Chlorobaculum tepidum, Heliobacterium mobile [Fujita 2000, Nomata 2005, Nomata 2008, Shui 2009, Broecker 2010a, Muraki 2010, Fujita 1998, Broecker 2010b, Moser 2011, Breznenova” 2010, Kopecna 2013, Moser 2013, Reinbothe 2010, Nomata 2016]
- DPOR (DPOR consists of two components, the L-protein and the NB-protein); Rhodobacter capsulatus [Kondo 2011]
- DPOR (the DPOR holoenzyme is comprised of two component proteins, the dimeric protein L and the heterotetrameric NB-protein); Cereibacter sphaeroides [Sarma 2008]
- light-independent (dark) Pchlide reductase; Cereibacter sphaeroides [Sarma 2008]
- light-independent (dark-operative) Pchlide oxidoreductase; Rhodobacter capsulatus [Muraki 2010]
- light-independent Pchlide oxidoreductase; Rhodobacter capsulatus, Pinus mugo, Pinus sylvestris [Nomata 2005, Kondo 2011, Breznenova” 2010]
- light-independent Pchlide reductase; Rhodobacter capsulatus, Leptolyngbya boryana [Burke 1993, Fujita 1996]
- light-independent protochlorophyllide oxidoreductase; Auxenochlorella protothecoides, Rhodobacter capsulatus, Pinus thunbergii [Shi 2006, Nomata 2008, Kondo 2011, Nazir 2012]
- light-independent protochlorophyllide oxidoreductases; Microchaete diplosiphon [Shui 2009]
- light-independent protochlorophyllide reductase; Rhodobacter capsulatus, Auxenochlorella protothecoides, Cereibacter sphaeroides, Leptolyngbya boryana, Pinus taeda [Fujita 2000, Shi 2006, Sarma 2008, Burke 1993, Muraki 2010, Fujita 1996, Fujita 1998, Skinner 1999]
- LIPOR; Auxenochlorella protothecoides [Shi 2006]
- PORA; Arabidopsis thaliana [Zhang 2017]
- protochlorophyllide oxidoreductase; Prochlorococcus marinus [Broecker 2010b]
- protochlorophyllide oxidoreductase complex; Prochlorococcus marinus [Moser 2013]

References:
[Fujita 2000] Fujita, Y.; Bauer, C.E. Reconstitution of light-independent protochlorophyllide reductase from purified bchl and BchN-BchB subunits. In vitro confirmation of nitrogenase-like features of a bacteriochlorophyll biosynthesis enzyme (2000), J. Biol. Chem., 275, 23583-23588.
[Nomata 2005] Nomata, J.; Swem, L.R.; Bauer, C.E.; Fujita, Y. Overexpression and characterization of dark-operative protochlorophyllide reductase from Rhodobacter capsulatus (2005), Biochim. Biophys. Acta, 1708, 229-237.
[Shi 2006] Shi, C.; Shi, X. Characterization of three genes encoding the subunits of light-independent protochlorophyllide reductase in Chlorella protothecoides CS-41 (2006), Biotechnol. Prog., 22, 1050-1055.
[Nomata 2008] Nomata, J.; Ogawa, T.; Kitashima, M.; Inoue, K.; Fujita, Y. NB-protein (BchN-BchB) of dark-operative protochlorophyllide reductase is the catalytic component containing oxygen-tolerant Fe-S clusters (2008), FEBS Lett., 582, 1346-1350.
[Shui 2009] Shui, J.; Saunders, E.; Needleman, R.; Nappi, M.; Cooper, J.; Hall, L.; Kehoe, D.; Stowe-Evans, E. Light-dependent and light-independent protochlorophyllide oxidoreductases in the chromatically adapting cyanobacterium Fremyella diplosiphon UTEX 481 (2009), Plant Cell Physiol., 50, 1507-1521.
[Sarma 2008] Sarma, R.; Barney, B.M.; Hamilton, T.L.; Jones, A.; Seefeldt, L.C.; Peters, J.W. Crystal structure of the L protein of Rhodobacter sphaeroides light-independent protochlorophyllide reductase with MgADP bound: a homologue of the nitrogenase Fe protein (2008), Biochemistry, 47, 13004-13015.
[Kondo 2011] Kondo, T.; Nomata, J.; Fujita, Y.; Itoh, S. EPR study of 1Asp-3Cys ligated 4Fe-4S iron-sulfur cluster in NB-protein (BchN-BchB)2 of a dark-operative protochlorophyllide reductase complex (2011), FEBS Lett., 585, 214-218.
[Burke 1993] Burke, D.H.; Alberti, M.; Hearst, J.E. bchFNBH bacteriochlorophyll synthesis genes of Rhodobacter capsulatus and identification of the third subunit of light-independent protochlorophyllide reductase in bacteria and plants (1993), J. Bacteriol., 175, 2414-2422.
[Broecker 2010a] Broecker, M.J.; Schomburg, S.; Heinz, D.W.; Jahn, D.; Schubert, W.D.; Moser, J. Crystal structure of the nitrogenase-like dark operative protochlorophyllide oxidoreductase catalytic complex (ChlN/ChlB)2 (2010), J. Biol. Chem., 285, 27336-27345.
[Muraki 2010] Muraki, N.; Nomata, J.; Ebata, K.; Mizoguchi, T.; Shiba, T.; Tamiaki, H.; Kurisu, G.; Fujita, Y. X-ray crystal structure of the light-independent protochlorophyllide reductase (2010), Nature, 465, 110-114.
[Fujita 1996] Fujita, Y.; Takagi, H.; Hase, T. Identification of the chlB gene and the gene product essential for the light-independent chlorophyll biosynthesis in the cyanobacterium Plectonema boryanum (1996), Plant Cell Physiol., 37, 313-323.
[Fujita 1998] Fujita, Y.; Takagi, H.; Hase, T. Cloning of the gene encoding a protochlorophyllide reductase: the physiological significance of the co-existence of light-dependent and -independent protochlorophyllide reduction systems in the cyanobacterium Plectonema boryanum (1998), Plant Cell Physiol., 39, 177-185.
[Skinner 1999] Skinner, J.S.; Timko, M.P. Differential expression of genes encoding the light-dependent and light-independent enzymes for protochlorophyllide reduction during development in loblolly pine (1999), Plant Mol. Biol., 39, 577-592.
[Broecker 2010b] Broecker, M.J.; Waetzlich, D.; Saggu, M.; Lendzian, F.; Moser, J.; Jahn, D. Biosynthesis of (bacterio)chlorophylls: ATP-dependent transient subunit interaction and electron transfer of dark operative protochlorophyllide oxidoreductase (2010), J. Biol. Chem., 285, 8268-8277.
[Moser 2011] Moser, J.; Broecker, M.J. Methods for nitrogenase-like dark operative protochlorophyllide oxidoreductase (2011), Methods Mol. Biol., 766, 129-143.
[Nazir 2012] Nazir, S.; Khan, M.S. Chloroplast-encoded chlB gene from Pinus thunbergii promotes root and early chlorophyll pigment development in Nicotiana tabaccum (2012), Mol. Biol. Rep., 39, 10637-10646.
[Breznenova” 2010] Breznenova”, K.; Demko, V.; Pavlovic, A.; Galova”, E.; Balazova”, R.; Hudak, J. Light-independent accumulation of essential chlorophyll biosynthesis- and photosynthesis-related proteins in Pinus mugo and Pinus sylvestris seedlings (2010), Photosynthetica, 48, 16-22.
[Kopecna 2013] Kopecna, J.; Sobotka, R.; Komenda, J. Inhibition of chlorophyll biosynthesis at the protochlorophyllide reduction step results in the parallel depletion of photosystem I and photosystem II in the cyanobacterium Synechocystis PCC 6803 (2013), Planta, 237, 497-508.
[Moser 2013] Moser, J.; Lange, C.; Krausze, J.; Rebelein, J.; Schubert, W.D.; Ribbe, M.W.; Heinz, D.W.; Jahn, D. Structure of ADP-aluminium fluoride-stabilized protochlorophyllide oxidoreductase complex (2013), Proc. Natl. Acad. Sci. USA, 110, 2094-2098.
[Reinbothe 2010] Reinbothe, C.; El Bakkouri, M.; Buhr, F.; Muraki, N.; Nomata, J.; Kurisu, G.; Fujita, Y.; Reinbothe, S. Chlorophyll biosynthesis: spotlight on protochlorophyllide reduction (2010), Trends Plant Sci., 15, 614-624.
[Nomata 2016] Nomata, J.; Terauchi, K.; Fujita, Y. Stoichiometry of ATP hydrolysis and chlorophyllide formation of dark-operative protochlorophyllide oxidoreductase from Rhodobacter capsulatus (2016), Biochem. Biophys. Res. Commun., 470, 704-709 .
[Zhang 2017] Zhang, D.; Li, Y.; Zhang, X.; Zha, P.; Lin, R. The SWI2/SNF2 chromatin-remodeling ATPase BRAHMA regulates chlorophyll biosynthesis in Arabidopsis (2017), Mol. Plant, 10, 155-167 .